MNXR186231: glutathione-S-conjugate glycine hydrolase

Reaction: glycine + S-benzyl-gamma-glutamylcysteine = S-benzyl-glutatione + H2O
Mass and charge balanced.
EC numbers: 3.4.17.25 (glutathione-S-conjugate glycine hydrolase)

The same reaction in each source database:
- MetaCyc RXN-19571: S-benzyl-glutatione + H2O => S-benzyl-gamma-glutamylcysteine + glycine
- ModelSEED rxn45311: H2O + S-benzyl-glutatione = Glycine + S-benzyl-gamma-glutamylcysteine
